Pathway figure: KEGG pathway for ovarian cancer
Paper: Phenylpyrazalopyrimidines as Tyrosine Kinase Inhibitors: Synthesis, Antiproliferative Activity, and Molecular Simulations. Bhupender S. Chhikara, et al. Molecules. 2020 May;25(9):2135. PMC7249037, F5
Automatic matches of the figure's words to Homo sapiens gene names (unchecked): SIL1, TH, MYC, LAT, MME, RORA, ATM, CS

Caption: The KEGG pathway for ovarian cancer.
